Reaction: 3beta-Hydroxyandrost-5-en-17-one 3-sulfate <-> 3beta-Hydroxyandrost-5-en-17-one 3-sulfate (SABIO-RK)

Homo sapiens: enzyme, ABCC11 (Q96J66). Source: Transport of bile acids, sulfated steroids, estradiol 17-beta-D-glucuronide, and leukotriene C4 by human multidrug resistance protein 8 (ABCC11) (PMID 15537867).
  - 3beta-Hydroxyandrost-5-en-17-one 3-sulfate => 3beta-Hydroxyandrost-5-en-17-one 3-sulfate; cofactor ATP; rate law Michaelis-Menten; recombinant; pH 7.4, 37 °C; Km(3beta-Hydroxyandrost-5-en-17-one 3-sulfate) 1.3e-05 ± 8e-07 M, concentration(3beta-Hydroxyandrost-5-en-17-one 3-sulfate) 0 to 6e-05 M, Vmax/Km(3beta-Hydroxyandrost-5-en-17-one 3-sulfate) 4.5e-05 l g^-1 s^-1, Vmax 5.817e-10 ± 1.583e-10 mol s^-1 g^-1